Caption: Graphic summary: ATP released by mechanically stimulated osteoclasts leads to protein synthesis in skeletal muscle through the Akt-mTOR signaling pathway.
Paper: Mechanical Disturbance of Osteoclasts Induces ATP Release That Leads to Protein Synthesis in Skeletal Muscle through an Akt-mTOR Signaling Pathway. Camilo Morales-Jiménez, et al. Int J Mol Sci. 2022 Aug;23(16):9444. PMC9408906, F6
Pathway figure: Mechanical Disturbance of Osteoclasts Induces ATP Release That Leads to Protein Synthesis in Skeletal Muscle through an Akt-mTOR Signaling Pathway
